# VIP peptides (gene VIP, UniProt P32648, HMDBP12708)

Organism: Mus musculus
Specific function: VIP causes vasodilation, lowers arterial blood pressure, stimulates myocardial contractility, increases glycogenolysis and relaxes the smooth muscle of trachea, stomach and gall bladder.PHM-27 is a potent agonist of the calcitonin receptor CALCR, with similar efficacy as calcitonin (By similarity). PHM also causes vasodilation.
Domains: Hormone_2 (PF00123)

## Associated metabolites
Calcitonin

## Pathways
cAMP signaling pathway (map04024); Neuroactive ligand-receptor interaction (map04080)

## Gene Ontology
Biological process: positive regulation of protein catabolic process; regulation of sensory perception of pain; negative regulation of potassium ion transport; defense response to Gram-negative bacterium; defense response to Gram-positive bacterium; response to yeast; phospholipase C-activating G-protein coupled receptor signaling pathway; antibacterial humoral response; mRNA stabilization; prolactin secretion; antifungal humoral response; antimicrobial humoral immune response mediated by antimicrobial peptide; epinephrine secretion; positive regulation of epinephrine secretion; positive regulation of penile erection; regulation of signal transduction; innate immune response; adenylate cyclase-activating G-protein coupled receptor signaling pathway; learning or memory; regulation of protein localization; negative regulation of apoptotic process; negative regulation of smooth muscle cell proliferation; positive regulation of endothelial cell proliferation
Cellular component: neuronal cell body; extracellular region; neuron projection; perikaryon
Molecular function: neuropeptide hormone activity; peptide hormone receptor binding; receptor binding; hormone activity

## References
PMID 15489334, PMID 16141072, PMID 1851524, PMID 7894056, PMID 8402943